Canonical TGFB Signaling Pathway
Regulation of Inflammatory Lung Injury and Repair by Transforming Growth Factors. Mrinmay Chakrabarti, et al. Am J Physiol Lung Cell Mol Physiol. 2025 Nov 01;329(5). PMC12539375, F2

Canonical TGF-β signaling is initiated by binding of the TGF-β ligand to a heteromeric complex of type II (TGF-βRII) and type I TGF (TGF-βRI) receptors. Activated TGF-βRII phosphorylates and activates TGF-βRI. Activated TGF-βRI in turn phosphorylates and activates the receptor-activated Smads, Smad2 and Smad3. Smad7 acts as a competitive inhibitor for binding with TGF-βRI. Activated (phosphorylated) Smad2 and Smad3 detach from TGF-βRI and form a complex with Smad4. The trimeric TGF complex then translocates to the nucleus and regulates lung fibrosis, EMT, M1 macrophage polarization, and endothelial cell regeneration via diverse molecular mechanisms. Smad7 can also prevent transcriptional activity of the nuclear TGF complex

Automatic matches of the figure's words to Homo sapiens gene names (unchecked): SMAD4, SMAD2, SMAD3, SMAD7, NKX2-1, SNAI1, ZEB1, DNMT1
